Pathway: purine nucleotide biosynthesis
Organism: Photobacterium profundum (strain SS9)

Class: Purine metabolism

Regulator: HTH-type transcriptional repressor PurR, gene purR (PBPRA2109), UniProt Q6LQB9
  Function: Is the main repressor of the genes involved in the de novo synthesis of purine nucleotides, regulating purB, purC, purEK, purF, purHD, purL, purMN and guaBA expression. PurR is allosterically activated to bind its cognate DNA by binding the purine corepressors, hypoxanthine or guanine, thereby effecting transcription repression.
